Pathway figure: Induced Systemic Resistance for Improving Plant Immunity by Beneficial Microbes
Paper: Induced Systemic Resistance for Improving Plant Immunity by Beneficial Microbes. Yiyang Yu, et al. Plants (Basel). 2022 Feb;11(3):386. PMC8839143, F1
Candidate Homo sapiens genes, from OCR of the figure and alias matching: NPR1

Caption: Working model of beneficial microorganism-mediated ISRIn the next stage, there are still some problems to be solved. More microbial germplasm resources with biocontrol potential remains to be discovered; the formulation and shelf life of bacteria need to be improved; mining and identification of new antibacterial substances and analysis of their biosynthesis pathway, research on the genetic regulatory network of biosynthesis and microbial metabolites, and its application, based on genetic modification, are also interesting topics. Efficient and stable RNAi technology requires mastering the proper design and synthesis of dsRNA. The screening carriers of dsRNA are also indispensable to develop and improve the application of RNAi technology in plant disease control.
